Organism: Homo sapiens
Source: CORUM
Purification: mass spectrometry studies of complexes; molecular sieving
Reference: PMID 19154138

Subunits (2):
- PPP3CB (protein phosphatase 3 catalytic subunit beta): Serine/threonine-protein phosphatase 2B catalytic subunit beta isoform
- PPP3R1 (protein phosphatase 3 regulatory subunit B, alpha): Calcineurin subunit B type 1

Complex: PPP3CB-PPP3R1 complex
Functions: protein phosphorylation
